Curated chemical-gene interactions, Comparative Toxicogenomics Database
Organism: Rattus norvegicus

The compound binds to protein:
- Ar (PMID 14565775)

Compound: aurin (MeSH C017037)
